Pathway: AMP biosynthesis via de novo pathway
Organism: Desulfitobacterium hafniense (strain DSM 10664 / DCB-2)

Class: Purine metabolism

Sub-pathway: AMP from IMP
Step 1 of 2: Adenylosuccinate synthetase, gene purA (Dhaf_4927), UniProt B8G0I5, EC 6.3.4.4
  IMP + L-aspartate + GTP = N(6)-(1,2-dicarboxyethyl)-AMP + GDP + phosphate + 2 H(+) [RHEA:15753]
  Cofactors: Mg(2+)
  Location: Cytoplasm
  Evidence for the pathway: by sequence model
